Organism: Escherichia coli K-12
EC: 3.1.2.28
Copies in the complex: 4

Function:
Catalyzes the hydrolysis of 1,4-dihydroxy-2-naphthoyl-CoA (DHNA-CoA) to 1,4-dihydroxy-2-naphthoate (DHNA). Also shows significant activity toward a wide range of acyl-CoA thioesters, and minimal activity toward benzoyl-holoEntB.

Reactions catalysed:
1,4-dihydroxy-2-naphthoyl-CoA + Water => Coenzyme A + Hydrogen Ion + 1,4-dihydroxy-2-naphthoate

Enzyme or complex: 1,4-dihydroxy-2-naphthoyl-CoA thioesterase (menI, UniProt P77781)